Metabolic and Transcriptomic Profiling of Lilium Leaves Infected With Botrytis elliptica Reveals Different Stages of Plant Defense Mechanisms
Metabolic and Transcriptomic Profiling of Lilium Leaves Infected With Botrytis elliptica Reveals Different Stages of Plant Defense Mechanisms. Nan Chai, et al. Front Plant Sci. 2021;12:730620. PMC8493297, F3

Summary of metabolite changes in Lilium “Sorbonne” caused by B. elliptica infection. The metabolites not detected are indicated by a gray-filled grid. Dotted lines indicated some metabolites, and enzymes are not shown. Metabolites with statistically significant (P ≤ 0.05) changes are shown in the heat map, in which blue and red colors indicate low and high accumulation, respectively. Data on the number of metabolites in the heat map were log-transformed. The six boxes represent control (uninoculated) and inoculated samples at different stages of infection (i.e., different time points post-inoculation): control_6 h, inoculated_6 h, control_24 h, inoculated_24 h, control_48 h, and inoculated_48 h (left to right). Different background colors represent different metabolic pathways: purple, alkaloid pathway; brown, phenylpropanoid pathway; yellow green, benzenoid pathway; blue, flavonoid pathway; green, lignin pathway. Gene names, annotations, and RNA-seq data are summarized in . PAL, phenylalanine ammonia-lyase; C4H, cinnamic acid 4-hydroxylase; 4CL, p-coumaroylCoA ligase; HCT, hydroxycinnamoyl transferase; CSE, caffeoylshikimate esterase; C3′H, coumaroylquinate 3′-monooxygenase; COMT, caffeic acid O-methyltransferase; CCoAOMT, caffeoyl coenzyme A 3-O-methyltransferase; CCR, cinnamoyl-CoA:NADPH oxidoreductase; CAD, cinnamyl alcohol dehydrogenase; CHS, chalcone synthase; CHI, chalcone isomerase; F3H, naringenin 3-dioxygenase; F3′H, flavonoid 3′-monooxygenase; FLS, flavonol synthase; DFR, dihydroflavonol 4-reductase; ANS, anthocyanidin synthase.
